Pathway: GMP biosynthesis
Organism: Sulfurimonas denitrificans (strain ATCC 33889 / DSM 1251) (Thiomicrospira denitrificans (strain ATCC 33889 / DSM 1251))

Class: Purine metabolism

Sub-pathway: GMP from XMP (L-Gln route)
Step 1 of 1: GMP synthase [glutamine-hydrolyzing], gene guaA (Suden_0422), UniProt Q30TH8, EC 6.3.5.2
  XMP + L-glutamine + ATP + H2O = GMP + L-glutamate + AMP + diphosphate + 2 H(+) [RHEA:11680]
  Evidence for the pathway: by sequence model
